dechlorane plus
Acipenser sinensis, Comparative Toxicogenomics Database, MeSH C526360

Dechlorane plus results in decreased expression of protein:
- ANXA4, GDI2, RAB6B, TCP1 (PMID 24463492)

Dechlorane plus results in increased expression of protein:
- HSC70 (PMID 24463492)
